Pathway: 5-methoxycarbonylmethyl-2-thiouridine-tRNA biosynthesis
Organism: Scheffersomyces stipitis (strain ATCC 58785 / CBS 6054 / NBRC 10063 / NRRL Y-11545) (Yeast) (Pichia stipitis)

Class: tRNA modification

Member: Cytoplasmic tRNA 2-thiolation protein 2, gene NCS2, UniProt A3M0F4
  Location: Cytoplasm
  Function: Plays a central role in 2-thiolation of mcm(5)S(2)U at tRNA wobble positions of tRNA(Lys), tRNA(Glu) and tRNA(Gln). May act by forming a heterodimer with NCS6 that ligates sulfur from thiocarboxylated URM1 onto the uridine of tRNAs at wobble position. Prior mcm(5) tRNA modification by the elongator complex is required for 2-thiolation. May also be involved in protein urmylation.
  Evidence for the pathway: by sequence model
Member: Cytoplasmic tRNA 2-thiolation protein 1, gene NCS6, UniProt A3GGB3, EC 2.7.7.-
  Location: Cytoplasm
  Function: Plays a central role in 2-thiolation of mcm(5)S(2)U at tRNA wobble positions of tRNA(Lys), tRNA(Glu) and tRNA(Gln). Directly binds tRNAs and probably acts by catalyzing adenylation of tRNAs, an intermediate required for 2-thiolation. It is unclear whether it acts as a sulfurtransferase that transfers sulfur from thiocarboxylated URM1 onto the uridine of tRNAs at wobble position. Prior mcm(5) tRNA modification by the elongator complex is required for 2-thiolation. May also be involved in protein urmylation.
  Evidence for the pathway: by sequence model
Member: Adenylyltransferase and sulfurtransferase UBA4, gene UBA4, UniProt A3LQF9, EC 2.7.7.-, 2.8.1.-
  Cofactors: Zn(2+)
  Location: Cytoplasm, cytosol
  Function: Plays a central role in 2-thiolation of mcm(5)S(2)U at tRNA wobble positions of cytosolic tRNA(Lys), tRNA(Glu) and tRNA(Gln). Acts by mediating the C-terminal thiocarboxylation of sulfur carrier URM1. Its N-terminus first activates URM1 as acyl-adenylate (-COAMP), then the persulfide sulfur on the catalytic cysteine is transferred to URM1 to form thiocarboxylation (-COSH) of its C-terminus. The reaction probably involves hydrogen sulfide that is generated from the persulfide intermediate and that acts as a nucleophile towards URM1. Subsequently, a transient disulfide bond is formed. Does not use thiosulfate as sulfur donor; NFS1 probably acting as a sulfur donor for thiocarboxylation reactions. Prior mcm(5) tRNA modification by the elongator complex is required for 2-thiolation. May also be involved in protein urmylation.
  Evidence for the pathway: by sequence model
Member: Ubiquitin-related modifier 1, gene URM1, UniProt A3GFM6
  Location: Cytoplasm
  Function: Acts as a sulfur carrier required for 2-thiolation of mcm(5)S(2)U at tRNA wobble positions of cytosolic tRNA(Lys), tRNA(Glu) and tRNA(Gln). Serves as sulfur donor in tRNA 2-thiolation reaction by being thiocarboxylated (-COSH) at its C-terminus by the MOCS3 homolog UBA4. The sulfur is then transferred to tRNA to form 2-thiolation of mcm(5)S(2)U. Prior mcm(5) tRNA modification by the elongator complex is required for 2-thiolation. Also acts as a ubiquitin-like protein (UBL) that is covalently conjugated via an isopeptide bond to lysine residues of target proteins such as AHP1. The thiocarboxylated form serves as substrate for conjugation and oxidative stress specifically induces the formation of UBL-protein conjugates.
  Evidence for the pathway: by sequence model
